Types of MAP3Ks, MAP2Ks, and MAPKs
The relationship between MAPK signaling pathways and osteogenic differentiation of periodontal ligament stem cells: a literature review. Xuanning Liu, et al. PeerJ. 2025;13(NA). PMC11967421, F1

MAPK pathways include the ERK1/2 signaling pathway, the p38 MAPK signaling pathway, the JNK signaling pathway, and the ERK5 signaling pathway. These MAPK signaling pathways include MAPK kinase kinases (MAP3K, MKKK), MAPK kinases (MAP2K, MKK), and MAPK, each of which contains multiple factors. Created in BioRender

Possible Homo sapiens genes, matched automatically to the figure's text: EPHB2, MAPK1, MAPK3, MAPK8, MAPK9, MAPK10, ANGPT1, ANGPT2, ANGPT4, AREG, BDNF, CSF1, EFNA1, EFNA2, EFNA3, EFNA4, EFNA5, EGF, EREG, FGF1, FGF10, FGF16, FGF17, FGF18, FGF19, FGF2, FGF20, FGF21, FGF22, FGF23, FGF3, FGF4, FGF5, FGF6, FGF7, FGF8, FGF9, FLT3LG, HGF, IGF1, IGF2, INS, KITLG, NGF, NTF3, NTF4, PDGFA, PDGFB, PDGFC, PDGFD, PGF, TGFA, VEGFA, VEGFB, VEGFC, VEGFD, FZD4, NMUR1, LPAR3, LGR6, MRGPRX3, MRGPRX4, GPR151, OXER1, GPRC6A, MRGPRX1, VN1R17P, GPR166P, GRM1, GRM2, GRM3, GRM4, GRM5, GRM6, GRM7, GRM8, CASR, GABBR1, GABBR2, GPR156, GPR158, GPR179, GPRC5A, GPRC5B, GPRC5C, GPRC5D, MAPK11, MAPK12, MAPK13, MAPK14, CRK, AIMP2, GRAP2, AHSA1, POLDIP2, MAPK7, ZHX2, ARAF, BRAF, RAF1, MAP3K1, MAP3K2, MAP3K4, MAP3K3, MAP3K5, MAP3K6, MAP3K7, MAP3K8, MAP3K9, MAP3K10, MAP3K11, MAP3K12, MAP3K13, MAP3K14, MAP3K15, MAP3K19, MAP3K20, MAP3K21, TAOK1, TAOK2, TAOK3, MOS, MOCOS, DBF4, CDK9, MAP2K3, MAP2K4, MAP2K5, MAP2K6, MAP2K7, MAP2K1, MAP2K2, DAPK3, DLK1
